MNXR194176: reaction in the MetaNetX namespace

Reaction: 5-fluorocytidine 5'-phosphate (MNXM1114811) + H(+) (MNXM1) + ADP (MNXM40333) = 5-fluorocytidine (MNXM38119) + ATP (MNXM3)
Mass and charge balanced.

The same reaction in each source database:
- Rhea 63992: 5-fluorocytidine + ATP = 5-fluorocytidine 5'-phosphate + ADP + H(+)
